Working model of the genetic interaction between ORE15, AN3, and ANT for cell proliferation regulatory pathway during leaf growth
ORESARA15 Acts Synergistically with ANGUSTIFOLIA3 and Separately from AINTEGUMENTA to Promote Cell Proliferation during Leaf Growth. Sang Eun Jun, et al. Int J Mol Sci. 2020 Jan;21(1):241. PMC6981824, F6

A working model of the genetic interaction between ORE15, AN3, and ANT for cell proliferation regulatory pathway during leaf growth. Two functionally redundant parallel pathways might converge on common nodes, by regulating unknown target X, Y genes.

Text mining of the figure suggests these Homo sapiens genes: SMARCA1, RASGRF1
